Ligand: Il12a
Organism: Mus musculus
Protein name: Interleukin-12 subunit alpha

Receptors in cell-cell communication lists:
Il12rb1 (Interleukin-12 receptor subunit beta-1): listed by Baccin 2020, Cain 2020, CellTalkDB, ConnectomeDB2025, NicheNet v1, OmniPath ligrecextra, Skelly 2018, Yuzwa 2016; stimulation; Interleukin; secreted ligand; curators' verdict: not expressed; PMID 11086056, 11114383, 8943050, 7527811, 23331499, 7911493, 12023369
Il12rb2 (Interleukin-12 receptor subunit beta-2): listed by Baccin 2020, Cain 2020, ConnectomeDB2025, NicheNet v1, OmniPath ligrecextra, Skelly 2018, Yuzwa 2016; stimulation; Interleukin; secreted ligand; curators' verdict: not expressed; PMID 22306691, 8943050, 11086056, 943050
Cd28 (T-cell-specific surface glycoprotein CD28): listed by Baccin 2020, Cain 2020, LIANA mouse consensus, NicheNet v1, OmniPath ligrecextra, Skelly 2018; predicted; Interleukin; secreted ligand; curators' verdict: incorrect; PMID 7516408
Il6st (Interleukin-6 receptor subunit beta): listed by ConnectomeDB2025, NicheNet v1; predicted; PMID 22306691